Antigens, Dermatophagoides (part 1 of 2)
Mus musculus, Comparative Toxicogenomics Database, MeSH D039741

Antigens, Dermatophagoides results in increased expression of mRNA:
- Ccl11, Cxcl10, Cxcl5, Ifit1, Irf7, Ly6i, Mmp12, Retnla, Saa1, Saa3, Slc26a4 (PMID 29792201)
- Cxcl1, Cxcl2, Il17a, Il17f, Il21, Il27, Muc5ac (PMID 29846732)
- Ccl2, Il13, Il1b, Il5 (PMID 26091108)
- Il17ra, Il17rc, Il23a, Il6 (PMID 30853428)
- Ccl5, Ifng, Il12b (PMID 31751647)
- Bcl6, Maf (PMID 36975775)
- Ptgs2, Tnf (PMID 36610671)
- Il1rl1 (PMID 26304032)
- Il4 (PMID 27085937)

Antigens, Dermatophagoides results in increased expression of protein:
- Ccl11, Ccl24, Il13, Il4, Tslp (PMID 20064775)
- Acta2, Clca1, Mcpt1, Pcna (PMID 29792201)
- Ccl2, Il17ra, Il23a, Il6 (PMID 30853428)
- Ccl5, Il5 (PMID 12435080)
- Il17a, Il17f (PMID 29846732)
- Cxcl1 (PMID 24060272)
- Il1b (PMID 33170220)
- Il33 (PMID 26304032)

Antigens, Dermatophagoides results in decreased expression of mRNA:
- Ifng (PMID 27085937)

Antigens, Dermatophagoides results in decreased expression of protein:
- Ifng (PMID 20064775)

Antigens, Dermatophagoides results in increased susceptibility to protein:
- Il17a (PMID 30853428)

Antigens, Dermatophagoides results in increased activity of protein:
- Mpo (PMID 30853428)

Interactions in context:
- AHR protein affects the reaction [[indeno(1,2,3-cd)pyrene co-treated with Antigens, Dermatophagoides] results in increased expression of IRF4 mRNA] (PMID 36975775)
- AHR protein affects the reaction [indeno(1,2,3-cd)pyrene promotes the reaction [Antigens, Dermatophagoides results in increased expression of BCL6 mRNA]] (PMID 36975775)
- AHR protein affects the reaction [indeno(1,2,3-cd)pyrene promotes the reaction [Antigens, Dermatophagoides results in increased expression of IL21 mRNA]] (PMID 36975775)
- [Particulate Matter co-treated with Antigens, Dermatophagoides] results in increased expression of ALOX15 mRNA (PMID 34051097)
- [Particulate Matter co-treated with Antigens, Dermatophagoides] results in increased expression of ALOX15 protein (PMID 34051097)
- [Particulate Matter co-treated with Antigens, Dermatophagoides] results in increased expression of APOE mRNA (PMID 34051097)
- F2RL1 gene mutant form inhibits the reaction [[Nanotubes, Carbon co-treated with Antigens, Dermatophagoides] results in increased expression of ARG1 mRNA] (PMID 37580758)
- F2RL1 gene mutant form inhibits the reaction [[Nanotubes, Carbon co-treated with Antigens, Dermatophagoides] results in increased expression of ARG1 protein] (PMID 37580758)
- [Nanotubes, Carbon co-treated with Antigens, Dermatophagoides] results in increased expression of ARG1 mRNA (PMID 37580758)
- [Nanotubes, Carbon co-treated with Antigens, Dermatophagoides] results in increased expression of ARG1 protein (PMID 37580758)
- [indeno(1,2,3-cd)pyrene co-treated with Antigens, Dermatophagoides] results in increased expression of BATF mRNA (PMID 36975775)
- 2-methyl-2H-pyrazole-3-carboxylic acid (2-methyl-4-o-tolylazophenyl)amide inhibits the reaction [indeno(1,2,3-cd)pyrene promotes the reaction [Antigens, Dermatophagoides results in increased expression of BCL6 mRNA]] (PMID 36975775)
- indeno(1,2,3-cd)pyrene promotes the reaction [Antigens, Dermatophagoides results in increased expression of BCL6 mRNA] (PMID 36975775)
- BMPR2 protein affects the susceptibility to [Methacholine Chloride co-treated with Antigens, Dermatophagoides] (PMID 22427841)
- [Particulate Matter co-treated with Antigens, Dermatophagoides] results in increased expression of C1QA mRNA (PMID 34051097)
- [Particulate Matter co-treated with Antigens, Dermatophagoides] results in increased expression of C1QB mRNA (PMID 34051097)
- [Particulate Matter co-treated with Antigens, Dermatophagoides] results in increased expression of C1QC mRNA (PMID 34051097)
- [Particulate Matter co-treated with Antigens, Dermatophagoides] results in increased expression of C4B mRNA (PMID 34051097)
- Antigens, Dermatophagoides inhibits the reaction [Nanotubes, Carbon results in increased expression of CASP1 protein] (PMID 26091108)
- [Antigens, Dermatophagoides co-treated with ceric oxide] results in decreased expression of CCL11 mRNA (PMID 29792201)
- [Antigens, Dermatophagoides co-treated with ceric oxide] results in increased expression of CCL11 protein (PMID 29792201)
- ceric oxide promotes the reaction [Antigens, Dermatophagoides results in increased expression of CCL11 mRNA] (PMID 29792201)
- Dexamethasone inhibits the reaction [Antigens, Dermatophagoides results in increased expression of CCL11 mRNA] (PMID 31751647)
- diisononyl phthalate inhibits the reaction [Antigens, Dermatophagoides results in increased expression of CCL11 protein] (PMID 20064775)
- Drugs, Chinese Herbal inhibits the reaction [Antigens, Dermatophagoides results in increased expression of CCL11 mRNA] (PMID 31751647)
- [Nanotubes, Carbon co-treated with Antigens, Dermatophagoides] results in increased expression of CCL11 mRNA (PMID 37580758)
- Particulate Matter promotes the reaction [Antigens, Dermatophagoides results in increased expression of CCL11 protein] (PMID 24060272)
- Vehicle Emissions promotes the reaction [Antigens, Dermatophagoides results in increased expression of CCL11 protein] (PMID 24060272)
- [Antigens, Dermatophagoides co-treated with ceric oxide] results in increased expression of CCL17 mRNA (PMID 29792201)
- 1-3-methylbutyryl-N4-6-aminohexanoyl-piperazine inhibits the reaction [Antigens, Dermatophagoides results in increased expression of CCL2 mRNA] (PMID 30853428)
- 1-3-methylbutyryl-N4-6-aminohexanoyl-piperazine inhibits the reaction [Antigens, Dermatophagoides results in increased expression of CCL2 protein] (PMID 30853428)
- [Antigens, Dermatophagoides results in increased susceptibility to IL17A protein] promotes the reaction [IL17A protein results in increased expression of CCL2 mRNA] (PMID 30853428)
- [Antigens, Dermatophagoides results in increased susceptibility to IL17A protein] promotes the reaction [IL17A protein results in increased expression of CCL2 protein] (PMID 30853428)
- Dexamethasone inhibits the reaction [Antigens, Dermatophagoides results in increased expression of CCL2 mRNA] (PMID 31751647)
- Drugs, Chinese Herbal inhibits the reaction [Antigens, Dermatophagoides results in increased expression of CCL2 mRNA] (PMID 31751647)
- Nanotubes, Carbon promotes the reaction [Antigens, Dermatophagoides results in increased expression of CCL2 mRNA] (PMID 26091108)
- Particulate Matter promotes the reaction [Antigens, Dermatophagoides results in increased expression of and results in increased secretion of CCL2 mRNA] (PMID 29846732)
- [Antigens, Dermatophagoides co-treated with ceric oxide] results in increased expression of CCL20 mRNA (PMID 29792201)
- diisononyl phthalate inhibits the reaction [Antigens, Dermatophagoides results in increased expression of CCL24 protein] (PMID 20064775)
- Dexamethasone inhibits the reaction [Antigens, Dermatophagoides results in increased expression of CCL5 mRNA] (PMID 31751647)
- Drugs, Chinese Herbal inhibits the reaction [Antigens, Dermatophagoides results in increased expression of CCL5 mRNA] (PMID 31751647)
- Formaldehyde promotes the reaction [Antigens, Dermatophagoides results in increased expression of CCL5 protein] (PMID 12435080)
- [Antigens, Dermatophagoides co-treated with ceric oxide] results in increased expression of CD177 mRNA (PMID 29792201)
- [Particulate Matter co-treated with Antigens, Dermatophagoides] results in increased expression of CD5L mRNA (PMID 34051097)
- [Particulate Matter co-treated with Antigens, Dermatophagoides] results in increased expression of CFP mRNA (PMID 34051097)
- [Antigens, Dermatophagoides co-treated with ceric oxide] results in increased expression of CLCA1 mRNA (PMID 29792201)
- ceric oxide promotes the reaction [Antigens, Dermatophagoides results in increased expression of CLCA1 protein] (PMID 29792201)
- [Antigens, Dermatophagoides co-treated with ceric oxide] results in increased expression of CLEC10A mRNA (PMID 29792201)
- F2RL1 gene mutant form promotes the reaction [[Nanotubes, Carbon co-treated with Antigens, Dermatophagoides] results in increased expression of CXCL1 protein] (PMID 37580758)
- [Nanotubes, Carbon co-treated with Antigens, Dermatophagoides] results in increased expression of CXCL1 mRNA (PMID 26091108)
- Particulate Matter promotes the reaction [Antigens, Dermatophagoides results in increased expression of and results in increased secretion of CXCL1 mRNA] (PMID 29846732)
- ceric oxide inhibits the reaction [Antigens, Dermatophagoides results in increased expression of CXCL10 mRNA] (PMID 29792201)
- Particulate Matter promotes the reaction [Antigens, Dermatophagoides results in increased expression of and results in increased secretion of CXCL10 mRNA] (PMID 29846732)
- [Nanotubes, Carbon co-treated with Antigens, Dermatophagoides] results in increased expression of CXCL2 mRNA (PMID 26091108)
- Particulate Matter promotes the reaction [Antigens, Dermatophagoides results in increased expression of and results in increased secretion of CXCL2 mRNA] (PMID 29846732)
- ceric oxide promotes the reaction [Antigens, Dermatophagoides results in increased expression of CXCL5 mRNA] (PMID 29792201)
- [indeno(1,2,3-cd)pyrene co-treated with Antigens, Dermatophagoides] results in increased expression of CYP1A1 mRNA (PMID 36975775)
- [Particulate Matter co-treated with Antigens, Dermatophagoides] results in increased expression of ECM1 mRNA (PMID 34051097)
- [Particulate Matter co-treated with Antigens, Dermatophagoides] results in increased expression of EMILIN2 mRNA (PMID 34051097)
- F2RL1 gene mutant form promotes the reaction [[Nanotubes, Carbon co-treated with Antigens, Dermatophagoides] results in increased phosphorylation of RELA protein] (PMID 37580758)
- [Particulate Matter co-treated with Antigens, Dermatophagoides] results in increased expression of FGFR1 mRNA (PMID 34051097)
- GATA3 protein affects the reaction [[Particulate Matter co-treated with Antigens, Dermatophagoides] results in increased expression of IL13 protein] (PMID 27315767)
- GATA3 protein affects the reaction [[Vehicle Emissions co-treated with Antigens, Dermatophagoides] results in increased expression of IL13 protein] (PMID 27315767)
- ceric oxide inhibits the reaction [Antigens, Dermatophagoides results in increased expression of IFIT1 mRNA] (PMID 29792201)
- [Particulate Matter co-treated with Antigens, Dermatophagoides] results in increased expression of IFITM3 mRNA (PMID 34051097)
- [Antigens, Dermatophagoides co-treated with Dinitrochlorobenzene] results in increased expression of IFNG mRNA (PMID 23499868)
- Dexamethasone inhibits the reaction [Antigens, Dermatophagoides results in increased expression of IFNG mRNA] (PMID 31751647)
- Drugs, Chinese Herbal inhibits the reaction [Antigens, Dermatophagoides results in increased expression of IFNG mRNA] (PMID 31751647)
- matairesinol inhibits the reaction [Antigens, Dermatophagoides results in decreased expression of IFNG mRNA] (PMID 27085937)
- [Methoxychlor co-treated with Antigens, Dermatophagoides] affects the expression of IFNG protein (PMID 21864637)
- oleanolic acid 3-acetate inhibits the reaction [[Antigens, Dermatophagoides co-treated with Dinitrochlorobenzene] results in increased expression of IFNG mRNA] (PMID 23499868)
- [Parathion co-treated with Antigens, Dermatophagoides] affects the expression of IFNG protein (PMID 21864637)
- [Antigens, Dermatophagoides co-treated with Ozone] results in increased expression of IGHE protein (PMID 37733069)
- [Antigens, Dermatophagoides co-treated with Dinitrochlorobenzene] results in increased expression of IL10 mRNA (PMID 23499868)
- oleanolic acid 3-acetate inhibits the reaction [[Antigens, Dermatophagoides co-treated with Dinitrochlorobenzene] results in increased expression of IL10 mRNA] (PMID 23499868)
- Dexamethasone inhibits the reaction [Antigens, Dermatophagoides results in increased expression of IL12B mRNA] (PMID 31751647)
- Drugs, Chinese Herbal inhibits the reaction [Antigens, Dermatophagoides results in increased expression of IL12B mRNA] (PMID 31751647)
- [Parathion co-treated with Antigens, Dermatophagoides] affects the expression of IL12B protein (PMID 21864637)
- [Antigens, Dermatophagoides co-treated with Nanotubes, Carbon] results in increased expression of IL13 mRNA (PMID 26091108)
- Antigens, Dermatophagoides results in increased expression of and results in increased secretion of IL13 protein (PMID 33170220)
- ceric oxide inhibits the reaction [Antigens, Dermatophagoides results in increased expression of IL13 mRNA] (PMID 29792201)
- deoxynivalenol promotes the reaction [Antigens, Dermatophagoides results in increased expression of and results in increased secretion of IL13 protein] (PMID 33170220)
- Dexamethasone inhibits the reaction [Antigens, Dermatophagoides results in increased expression of IL13 mRNA] (PMID 31751647, 36610671)
- Drugs, Chinese Herbal inhibits the reaction [Antigens, Dermatophagoides results in increased expression of IL13 mRNA] (PMID 31751647)
- [Methoxychlor co-treated with Antigens, Dermatophagoides] affects the expression of IL13 protein (PMID 21864637)
- [Parathion co-treated with Antigens, Dermatophagoides] affects the expression of IL13 protein (PMID 21864637)
- [Particulate Matter co-treated with Antigens, Dermatophagoides] results in increased secretion of IL13 protein (PMID 27315767)
- Particulate Matter promotes the reaction [Antigens, Dermatophagoides results in increased expression of IL13 protein] (PMID 24060272)
- RAG2 protein affects the reaction [[Particulate Matter co-treated with Antigens, Dermatophagoides] results in increased expression of IL13 protein] (PMID 27315767)
- RAG2 protein affects the reaction [[Vehicle Emissions co-treated with Antigens, Dermatophagoides] results in increased expression of IL13 protein] (PMID 27315767)
- [Vehicle Emissions co-treated with Antigens, Dermatophagoides] results in increased secretion of IL13 protein (PMID 27315767)
- Vehicle Emissions promotes the reaction [Antigens, Dermatophagoides results in increased expression of IL13 protein] (PMID 24060272)
- you-gui-wan inhibits the reaction [Antigens, Dermatophagoides results in increased expression of IL13 mRNA] (PMID 36610671)
- 1-3-methylbutyryl-N4-6-aminohexanoyl-piperazine inhibits the reaction [Antigens, Dermatophagoides results in increased expression of IL17A mRNA] (PMID 30853428)
- 1-3-methylbutyryl-N4-6-aminohexanoyl-piperazine inhibits the reaction [Antigens, Dermatophagoides results in increased expression of IL17A protein] (PMID 30853428)
- 1-3-methylbutyryl-N4-6-aminohexanoyl-piperazine inhibits the reaction [[IL17A protein results in increased susceptibility to Antigens, Dermatophagoides] which results in increased activity of MPO protein] (PMID 30853428)
- [Antigens, Dermatophagoides co-treated with Dinitrochlorobenzene] results in increased expression of IL17A mRNA (PMID 23499868)
- [Antigens, Dermatophagoides co-treated with Particulate Matter] results in increased expression of IL17A protein (PMID 24060272)
- [Antigens, Dermatophagoides co-treated with Vehicle Emissions] results in increased expression of IL17A protein (PMID 24060272)
- [Antigens, Dermatophagoides results in increased susceptibility to IL17A protein] promotes the reaction [IL17A protein results in increased expression of IL6 mRNA] (PMID 30853428)
- [Antigens, Dermatophagoides results in increased susceptibility to IL17A protein] which results in increased expression of IL6 protein (PMID 30853428)
- IL17A protein affects the reaction [Antigens, Dermatophagoides results in increased activity of MPO protein] (PMID 30853428)
- [IL17A protein results in increased susceptibility to Antigens, Dermatophagoides] which results in increased activity of MPO protein (PMID 30853428)
- [Methoxychlor co-treated with Antigens, Dermatophagoides] affects the expression of IL17A protein (PMID 21864637)
- oleanolic acid 3-acetate inhibits the reaction [[Antigens, Dermatophagoides co-treated with Dinitrochlorobenzene] results in increased expression of IL17A mRNA] (PMID 23499868)
- [Parathion co-treated with Antigens, Dermatophagoides] affects the expression of IL17A protein (PMID 21864637)
- Particulate Matter promotes the reaction [Antigens, Dermatophagoides results in increased expression of and results in increased secretion of IL17A mRNA] (PMID 29846732)
- Particulate Matter promotes the reaction [Antigens, Dermatophagoides results in increased expression of IL17A protein] (PMID 29846732)
- [Antigens, Dermatophagoides co-treated with Particulate Matter] results in increased expression of IL17F protein (PMID 24060272)
- [Antigens, Dermatophagoides co-treated with Vehicle Emissions] results in increased expression of IL17F protein (PMID 24060272)
- Particulate Matter promotes the reaction [Antigens, Dermatophagoides results in increased expression of and results in increased secretion of IL17F mRNA] (PMID 29846732)
- Particulate Matter promotes the reaction [Antigens, Dermatophagoides results in increased expression of IL17F protein] (PMID 29846732)
- 1-3-methylbutyryl-N4-6-aminohexanoyl-piperazine inhibits the reaction [Antigens, Dermatophagoides results in increased expression of IL17RA mRNA] (PMID 30853428)
- 1-3-methylbutyryl-N4-6-aminohexanoyl-piperazine inhibits the reaction [Antigens, Dermatophagoides results in increased expression of IL17RA protein] (PMID 30853428)
- 1-3-methylbutyryl-N4-6-aminohexanoyl-piperazine inhibits the reaction [Antigens, Dermatophagoides results in increased expression of IL17RC mRNA] (PMID 30853428)
- [Antigens, Dermatophagoides co-treated with Nanotubes, Carbon] results in increased expression of IL1B mRNA (PMID 26091108)
- Antigens, Dermatophagoides inhibits the reaction [Nanotubes, Carbon results in increased secretion of IL1B protein] (PMID 26091108)
- deoxynivalenol promotes the reaction [Antigens, Dermatophagoides results in increased expression of IL1B protein] (PMID 33170220)
- 2-methyl-2H-pyrazole-3-carboxylic acid (2-methyl-4-o-tolylazophenyl)amide inhibits the reaction [indeno(1,2,3-cd)pyrene promotes the reaction [Antigens, Dermatophagoides results in increased expression of IL21 mRNA]] (PMID 36975775)
- indeno(1,2,3-cd)pyrene promotes the reaction [Antigens, Dermatophagoides results in increased expression of IL21 mRNA] (PMID 36975775)
- MAF protein affects the reaction [indeno(1,2,3-cd)pyrene promotes the reaction [Antigens, Dermatophagoides results in increased expression of IL21 mRNA]] (PMID 36975775)
- Particulate Matter promotes the reaction [Antigens, Dermatophagoides results in increased expression of and results in increased secretion of IL21 mRNA] (PMID 29846732)
- [Antigens, Dermatophagoides co-treated with Dinitrochlorobenzene] results in increased expression of IL22 mRNA (PMID 23499868)
- oleanolic acid 3-acetate inhibits the reaction [[Antigens, Dermatophagoides co-treated with Dinitrochlorobenzene] results in increased expression of IL22 mRNA] (PMID 23499868)
- 1-3-methylbutyryl-N4-6-aminohexanoyl-piperazine inhibits the reaction [Antigens, Dermatophagoides results in increased expression of IL23A mRNA] (PMID 30853428)
- 1-3-methylbutyryl-N4-6-aminohexanoyl-piperazine inhibits the reaction [Antigens, Dermatophagoides results in increased expression of IL23A protein] (PMID 30853428)
- [Antigens, Dermatophagoides co-treated with Particulate Matter] results in increased expression of IL23A protein (PMID 24060272)
- [Antigens, Dermatophagoides co-treated with Vehicle Emissions] results in increased expression of IL23A protein (PMID 24060272)
- [Particulate Matter co-treated with Antigens, Dermatophagoides] results in increased expression of IL25 protein (PMID 27315767)
- Particulate Matter promotes the reaction [Antigens, Dermatophagoides results in increased expression of and results in increased secretion of IL27 mRNA] (PMID 29846732)
- [Particulate Matter co-treated with Antigens, Dermatophagoides] results in increased expression of IL3 protein (PMID 27315767)
- [Vehicle Emissions co-treated with Antigens, Dermatophagoides] results in increased expression of IL3 protein (PMID 27315767)
- [Antigens, Dermatophagoides co-treated with Dinitrochlorobenzene] results in increased expression of IL31 mRNA (PMID 23499868)
- oleanolic acid 3-acetate inhibits the reaction [[Antigens, Dermatophagoides co-treated with Dinitrochlorobenzene] results in increased expression of IL31 mRNA] (PMID 23499868)
- deoxynivalenol promotes the reaction [Antigens, Dermatophagoides results in increased expression of IL33 protein] (PMID 33170220)
- Oligosaccharides analog inhibits the reaction [Antigens, Dermatophagoides results in increased expression of IL33 mRNA] (PMID 26304032)
- Oligosaccharides analog inhibits the reaction [Antigens, Dermatophagoides results in increased expression of IL33 protein] (PMID 26304032)
- [Particulate Matter co-treated with Antigens, Dermatophagoides] results in increased expression of IL33 protein (PMID 27315767)
- [Vehicle Emissions co-treated with Antigens, Dermatophagoides] results in increased expression of IL33 protein (PMID 27315767)
- [Antigens, Dermatophagoides co-treated with Dinitrochlorobenzene] results in increased expression of IL4 mRNA (PMID 23499868)
- Antigens, Dermatophagoides results in increased expression of and results in increased secretion of IL4 protein (PMID 33170220)
- ceric oxide promotes the reaction [Antigens, Dermatophagoides results in increased expression of IL4 mRNA] (PMID 29792201)
- deoxynivalenol promotes the reaction [Antigens, Dermatophagoides results in increased expression of and results in increased secretion of IL4 protein] (PMID 33170220)
- Dexamethasone inhibits the reaction [Antigens, Dermatophagoides results in increased expression of IL4 mRNA] (PMID 31751647, 36610671)
- Drugs, Chinese Herbal inhibits the reaction [Antigens, Dermatophagoides results in increased expression of IL4 mRNA] (PMID 31751647)
- [indeno(1,2,3-cd)pyrene co-treated with Antigens, Dermatophagoides] results in increased expression of IL4 mRNA (PMID 36975775)
- MAF protein affects the reaction [[indeno(1,2,3-cd)pyrene co-treated with Antigens, Dermatophagoides] results in increased expression of IL4 mRNA] (PMID 36975775)
- matairesinol inhibits the reaction [Antigens, Dermatophagoides results in increased expression of IL4 mRNA] (PMID 27085937)
- [Methoxychlor co-treated with Antigens, Dermatophagoides] affects the expression of IL4 protein (PMID 21864637)
- oleanolic acid 3-acetate inhibits the reaction [[Antigens, Dermatophagoides co-treated with Dinitrochlorobenzene] results in increased expression of IL4 mRNA] (PMID 23499868)
- [Parathion co-treated with Antigens, Dermatophagoides] affects the expression of IL4 protein (PMID 21864637)
- [Particulate Matter co-treated with Antigens, Dermatophagoides] results in increased secretion of IL4 protein (PMID 27315767)
- Particulate Matter promotes the reaction [Antigens, Dermatophagoides results in increased expression of IL4 protein] (PMID 24060272)
- [Vehicle Emissions co-treated with Antigens, Dermatophagoides] results in increased secretion of IL4 protein (PMID 27315767)
- Vehicle Emissions promotes the reaction [Antigens, Dermatophagoides results in increased expression of IL4 protein] (PMID 24060272)
- you-gui-wan inhibits the reaction [Antigens, Dermatophagoides results in increased expression of IL4 mRNA] (PMID 36610671)
- [Antigens, Dermatophagoides co-treated with Dinitrochlorobenzene] results in increased expression of IL5 mRNA (PMID 23499868)
- [Antigens, Dermatophagoides co-treated with Nanotubes, Carbon] results in increased expression of IL5 mRNA (PMID 26091108)
- Antigens, Dermatophagoides results in increased expression of and results in increased secretion of IL5 protein (PMID 33170220)
- deoxynivalenol promotes the reaction [Antigens, Dermatophagoides results in increased expression of and results in increased secretion of IL5 protein] (PMID 33170220)
- Formaldehyde promotes the reaction [Antigens, Dermatophagoides results in increased expression of IL5 protein] (PMID 12435080)
- [Methoxychlor co-treated with Antigens, Dermatophagoides] affects the expression of IL5 protein (PMID 21864637)
- oleanolic acid 3-acetate inhibits the reaction [[Antigens, Dermatophagoides co-treated with Dinitrochlorobenzene] results in increased expression of IL5 mRNA] (PMID 23499868)
- [Parathion co-treated with Antigens, Dermatophagoides] affects the expression of IL5 protein (PMID 21864637)
- [Particulate Matter co-treated with Antigens, Dermatophagoides] results in increased expression of and results in increased secretion of IL5 protein (PMID 27315767)
- RAG2 protein affects the reaction [[Particulate Matter co-treated with Antigens, Dermatophagoides] results in increased expression of IL5 protein] (PMID 27315767)
- RAG2 protein affects the reaction [[Vehicle Emissions co-treated with Antigens, Dermatophagoides] results in increased expression of IL5 protein] (PMID 27315767)
- [Vehicle Emissions co-treated with Antigens, Dermatophagoides] results in increased expression of and results in increased secretion of IL5 protein (PMID 27315767)
- 1-3-methylbutyryl-N4-6-aminohexanoyl-piperazine inhibits the reaction [Antigens, Dermatophagoides results in increased expression of IL6 mRNA] (PMID 30853428)
- 1-3-methylbutyryl-N4-6-aminohexanoyl-piperazine inhibits the reaction [Antigens, Dermatophagoides results in increased expression of IL6 protein] (PMID 30853428)
- Dexamethasone inhibits the reaction [Antigens, Dermatophagoides results in increased expression of IL6 mRNA] (PMID 36610671)
- you-gui-wan inhibits the reaction [Antigens, Dermatophagoides results in increased expression of IL6 mRNA] (PMID 36610671)
- Antigens, Dermatophagoides results in increased expression of and results in increased secretion of IL9 protein (PMID 33170220)
- deoxynivalenol promotes the reaction [Antigens, Dermatophagoides results in increased expression of and results in increased secretion of IL9 protein] (PMID 33170220)
- 2-methyl-2H-pyrazole-3-carboxylic acid (2-methyl-4-o-tolylazophenyl)amide inhibits the reaction [[indeno(1,2,3-cd)pyrene co-treated with Antigens, Dermatophagoides] results in increased expression of IRF4 mRNA] (PMID 36975775)
- [indeno(1,2,3-cd)pyrene co-treated with Antigens, Dermatophagoides] results in increased expression of IRF4 mRNA (PMID 36975775)
- ceric oxide inhibits the reaction [Antigens, Dermatophagoides results in increased expression of IRF7 mRNA] (PMID 29792201)
- [Particulate Matter co-treated with Antigens, Dermatophagoides] results in increased expression of ITGA6 mRNA (PMID 34051097)
